Automatic matches of the figure's words to Homo sapiens gene names (unchecked): TF, MTOR, TGFBI

Caption: Long-term environmental levels of MC-LR exposure induced myocardial fibrosis through the PI3K/AKT/mTOR signaling pathway (red arrows indicate the elevated expression, and green arrows indicate the activation)
Paper: Cardiac Toxicity Induced by Long-Term Environmental Levels of MC-LR Exposure in Mice. Canqun Yan, et al. Toxins (Basel). 2023 Jul;15(7). PMC10467107, F7
Pathway figure: Cardiac Toxicity Induced by Long-Term Environmental Levels of MC-LR Exposure in Mice
